KIAA0930 (Homo sapiens): relations recorded in Comparative Toxicogenomics Database
Pathway Commons computed the links between genes from records about chemicals. Many just mean that two genes share a chemical or a treatment in the cited papers.

KIAA0930 has its expression controlled by NOG [PMID 27188386].
KIAA0930 is affected by 2,3,7,8-tetrachlorodibenzodioxine [PMID 19684285, 20106945, 26159488, 34747641]; 5-aza-2'-deoxycytidine [PMID 23300844]; Aflatoxin B2 alpha [PMID 30157460]; Arsenic [PMID 25304211]; FR900359 [PMID 37730182]; N-methyl-4-phenylpyridinium [PMID 24810058]; Vitamin E [PMID 19244175]; acrolein [PMID 32699268]; aflatoxin B1 [PMID 30157460]; alpha-pinene [PMID 32699268]; benzo[a]pyrene [PMID 20106945]; benzo[e]pyrene [PMID 30157460]; bisphenol A [PMID 31601247]; caffeine [PMID 35688186]; cisplatin [PMID 23300844]; cycloheximide [PMID 19684285]; dorsomorphin [PMID 27188386]; doxorubicin [PMID 29803840]; endosulfan [PMID 26159488]; fulvestrant [PMID 31601247]; methapyrilene [PMID 30157460]; nickel atom [PMID 23195993]; ozone [PMID 32699268]; paracetamol [PMID 21420995, 29067470, 33387578]; quercetin [PMID 35688186].
KIAA0930 is affected by sodium arsenite [PMID 34032870]; sunitinib [PMID 31533062]; trichostatin A [PMID 28542535]; valproic acid [PMID 19101580, 23179753, 25979313, 26272509, 27188386, 28001369]; volatile organic compound [PMID 32699268]; zoledronic acid [PMID 24714768].